ppargc1a (ZFIN:ZDB-GENE-080505-1)
Organism: Danio rerio
Type: Gene Ontology causal activity model

Annotated activities:
- ppargc1a acts causally upstream of or within skeletal muscle tissue development [mutant phenotype: PMID 17992259]